Ncoa1, nuclear receptor coactivator 1 (Mus musculus)

Lipid-related gene in the LIPID MAPS Proteome Database (LMP004832). Gene ID 17977. UniProt P70365.

Synonyms: KAT13A; SRC-1; SRC1; bHLHe74
Alternate names: nuclear receptor coactivator 1; NCoA-1; mNRC-1; SRC-a/NCoA-1; steroid receptor coactivator 1; steroid receptor coactivator-1; nuclear receptor coactivator protein 1
Map Location: 12 12 A2-A3
EC Number: 2.3.1.48
Catalytic Activity: Acetyl-CoA + [histone] = CoA + acetyl- [histone].
Disruption Phenotype: Mice show partial hormone resistance: target organs such as uterus, prostate, testis and mammary gland exhibiting decreased growth and development in response to steroid hormones. Moreover, such mice are prone to obesity due to reduced energy expenditure. {ECO:0000269 PubMed:9506940}.
Function: Nuclear receptor coactivator that directly binds nuclear receptors and stimulates the transcriptional activities in a hormone-dependent fashion. Involved in the coactivation of different nuclear receptors, such as for steroids (PGR, GR and ER), retinoids (RXRs), thyroid hormone (TRs) and prostanoids (PPARs). Also involved in coactivation mediated by STAT3, STAT5A, STAT5B and STAT6 transcription factors. Displays histone acetyltransferase activity toward H3 and H4; the relevance of such activity remains however unclear. Plays a central role in creating multisubunit coactivator complexes that act via remodeling of chromatin, and possibly acts by participating in both chromatin remodeling and recruitment of general transcription factors. Required with NCOA2 to control energy balance between white and brown adipose tissues. Required for mediating steroid hormone response. Isoform 2 has a higher thyroid hormone-dependent transactivation activity than isoform 1 and isoform 3. {ECO:0000269 PubMed:12507421, ECO:0000269 PubMed:16148126, ECO:0000269 PubMed:8616895, ECO:0000269 PubMed:9506940}.
Ptm: Sumoylated; sumoylation increases its interaction with PGR and prolongs its retention in the nucleus. It does not prevent its ubiquitination and does not exert a clear effect on the stability of the protein (By similarity). {ECO:0000250}.
Ptm: Ubiquitinated; leading to proteasome-mediated degradation. Ubiquitination and sumoylation take place at different sites (By similarity). {ECO:0000250}.
Similarity: Belongs to the SRC/p160 nuclear receptor coactivator family. {ECO:0000305}.
Similarity: Contains 1 bHLH (basic helix-loop-helix) domain. {ECO:0000255 PROSITE-ProRule:PRU00981}.
Similarity: Contains 1 PAS (PER-ARNT-SIM) domain. {ECO:0000255 PROSITE-ProRule:PRU00140}.
Subcellular Location: Nucleus {ECO:0000255 PROSITE- ProRule:PRU00981, ECO:0000269 PubMed:8855229}.
Subunit: Interacts with NCOA6 and NCOA2. Interacts with the FDL motif of STAT5A and STAT5B. Interacts with the LXXLL motif of STAT6. Interacts with STAT3 following IL-6 stimulation. Interacts with the basal transcription factor GTF2B. Interacts with COPS5, NR3C1, PCAF and TTLL5/STAMP. Interacts with the histone acetyltransferases EP300 and CREBBP, and the methyltransferase CARM1. Interacts with PSMB9. Interacts with UBE2L3; they functionally interact to regulate progesterone receptor transcriptional activity. Interacts with PRMT2 and DDX5. Interacts with ASXL1. Interacts with PRMT6. Interacts (via LXXLL 1, 2 and 3 motifs) with RORC (via AF-2 motif). Interacts in a ligand- dependent fashion with RXRA. {ECO:0000269 PubMed:10381882, ECO:0000269 PubMed:14757047, ECO:0000269 PubMed:16148126, ECO:0000269 PubMed:8616895, ECO:0000269 PubMed:8855229}.
Tissue Specificity: Widely expressed. {ECO:0000269 PubMed:8855229, ECO:0000269 PubMed:9192892}.
KEGG pathways: Thyroid hormone signaling pathway
GO function: chromatin binding (IDA); DNA binding (IDA); histone acetyltransferase activity (IEA); ligand-dependent nuclear receptor transcription coactivator activity (IEA); RNA polymerase II regulatory region DNA binding (IEA); signal transducer activity (IEA); transcription coactivator activity (IDA); transcription factor binding (IPI)
GO process: cellular response to hormone stimulus (IEA); cerebellum development (IEA); cerebral cortex development (IEA); estrous cycle phase (IEA); hippocampus development (IEA); histone H4 acetylation (IMP); hypothalamus development (IEA); labyrinthine layer morphogenesis (IGI); lactation (IEA); male gonad development (IEA); male mating behavior (IEA); ovulation cycle (IEA); positive regulation of apoptotic process (IMP); positive regulation of female receptivity (IEA); positive regulation of neuron differentiation (IMP); positive regulation of transcription, DNA-templated (ISS); positive regulation of transcription from RNA polymerase II promoter (IDA); positive regulation of transcription from RNA polymerase II promoter by galactose (IMP); regulation of cellular response to drug (IMP); regulation of RNA biosynthetic process (IMP); response to estradiol (IEA); response to progesterone (IEA); response to retinoic acid (IEA); transcription, DNA-templated (IEA)
GO component: cytoplasm (IEA); neuron projection (IEA); nuclear chromatin (IEA); nucleoplasm (TAS)
Domains: Domain of unknown function DUF1518; Myc-type, basic helix-loop-helix (bHLH) domain; Nuclear receptor coactivator; Nuclear receptor coactivator 1; Nuclear receptor coactivator Src-1; Nuclear receptor coactivator, Ncoa-type, interlocking; Nuclear receptor coactivator, interlocking; PAS domain; PAS_fold; Steroid receptor coactivator